2,2'-azino-bis-(3-ethylbenzothiazoline-6-sulfonate) (cpd23584) in ModelSEED biochemistry

formula C18H16N4O6S4, charge -2, mass 514.0; SMILES CCn1/c(=N/N=c2/sc3cc(S(=O)(=O)[O-])ccc3n2CC)sc2cc(S(=O)(=O)[O-])ccc21; InChIKey ZTOJFFHGPLIVKC-YAFCTCPESA-L

Synonyms: 2,2'-azino-di-(3-ethylbenzothiazoline)-6-sulfonic acid; 2,2'-azino-di-(3-ethylbenzothiazoline-6-sulfonate); ABTS

MetaCyc CPD-12796

Formed in:
- e- + 2 2,2'-azino-bis-(3-ethylbenzothiazoline-6-sulfonate) radical cation <=> 2 H+ + 2 2,2'-azino-bis-(3-ethylbenzothiazoline-6-sulfonate) (rxn22824, EC 1.10.3.-)
- e- + 2,2'-azino-bis-(3-ethylbenzothiazoline-6-sulfonate) radical cation <=> H+ + 2,2'-azino-bis-(3-ethylbenzothiazoline-6-sulfonate) (rxn45442)
Consumed in:
- H2O2 + 4 H+ + 2 2,2'-azino-bis-(3-ethylbenzothiazoline-6-sulfonate) => 2 H2O + 2 2,2'-azino-bis-(3-ethylbenzothiazoline-6-sulfonate) radical cation (rxn57987)
- O2 + 8 H+ + 4 2,2'-azino-bis-(3-ethylbenzothiazoline-6-sulfonate) => 2 H2O + 4 2,2'-azino-bis-(3-ethylbenzothiazoline-6-sulfonate) radical cation (rxn59033)